Main metabolism pathway of tamoxifen
Influence of green tea consumption on endoxifen steady-state concentration in breast cancer patients treated with tamoxifen. C. Louwrens Braal, et al. Breast Cancer Res Treat. 2020;184(1):107-113. PMC7595994, F1

Main metabolism pathway of tamoxifen. After absorption tamoxifen is metabolized mainly by CYP2D6 in its active metabolite endoxifen. Tamoxifen relies on phase II metabolism before it can be excreted from the body. Endoxifen is ultimately glucuronidated into endoxifen-glucuronide mainly by UGTs. Several in vitro studies suggest inhibition by green tea of several phase I enzymes (CYP2D6 and CYP3A4) and inhibition of several drug-transporters which the efflux transporter P-gP (ABCB1) and sever influx-transporters like OATP. P-gP P-glycoprotein, CYP cytochrome P450, OATP organic anion transporting polypeptide, UGT UDP-glucuronosyltransferase

Possible Homo sapiens genes, matched automatically to the figure's text: ABCB1, SLCO1A2, CYP3A4, CYP2D6
